ZEB1 (zinc finger E-box binding homeobox 1)
Homo sapiens, HTRIdb

Content: experimentally verified transcription factor binding to human genes, grouped by technique and paper

Chromatin Immunoprecipitation, PMID 19921427 (1):
- AR (androgen receptor)

Chromatin Immunoprecipitation, PMID 20729552 (2):
LAMC2, ITGB4

Electrophoretic Mobility Shift Assay, PMID 20042643 (1):
SPRR1B
